Compound: Conocurvone
KEGG compound C10318

Properties
Formula: C60H56O11
Exact mass: 952.3823
Mol weight: 953.08

Cross-references
CAS: 149572-31-6
PubChem: 12504
KNApSAcK: C00002809
NIKKAJI: J1.225.856I
